# F55B11.1, Protein F55B11.1 (Caenorhabditis elegans)

Lipid-related gene in the LIPID MAPS Proteome Database (LMP007994). Gene ID 178381. UniProt O17892.

Synonyms: CELE_F55B11.1
Similarity: Contains 1 2Fe-2S ferredoxin-type domain.
GO function: 2 iron, 2 sulfur cluster binding (IEA); electron carrier activity (IEA); flavin adenine dinucleotide binding (IEA); iron ion binding (IEA); UDP-N-acetylmuramate dehydrogenase activity (IEA); xanthine dehydrogenase activity (IEA); xanthine oxidase activity (IEA)
Domains: 2Fe-2S ferredoxin, iron-sulphur binding site; 2Fe-2S ferredoxin-type domain; Aldehyde oxidase/xanthine dehydrogenase; Aldehyde oxidase/xanthine dehydrogenase, a/b hammerhead; Aldehyde oxidase/xanthine dehydrogenase, molybdopterin binding; Beta-grasp domain; CO dehydrogenase flavoprotein, C-terminal; CO dehydrogenase flavoprotein-like, FAD-binding, subdomain 2; FAD-binding, type 2; FAD-binding, type 2, subdomain 1; Molybdopterin dehydrogenase, FAD-binding; Xanthine dehydrogenase, small subunit; [2Fe-2S]-binding